Putative aliphatic sulfonates transport permease protein ssuC (ssuC, b0934, UniProt P75851)

Organism: Escherichia coli K-12 MG1655
Location: Cell inner membrane; Multi-pass membrane protein
General function: Involved in transporter activity
Specific function: Part of a binding-protein-dependent transport system for aliphatic sulfonates. Probably responsible for the translocation of the substrate across the membrane

Reactions
Alkyl Sulfate + Adenosine triphosphate + Water => Adenosine diphosphate + Phosphate + Hydrogen ion + Alkyl Sulfate + ADP
Adenosine triphosphate + Water + Butanesulfonate => Adenosine diphosphate + Phosphate + Hydrogen ion + Butanesulfonate + ADP
Adenosine triphosphate + Water + ethanesulfonate => Hydrogen ion + Phosphate + Adenosine diphosphate + ethanesulfonate + ADP
Adenosine triphosphate + Water + isethionate => Adenosine diphosphate + Hydrogen ion + Phosphate + isethionate + ADP
Adenosine triphosphate + Water + methanesulfonate + Methanesulfonate => Adenosine diphosphate + Phosphate + Hydrogen ion + methanesulfonate + ADP
Cysteine-S-sulfate + Adenosine triphosphate + Water => Cysteine-S-sulfate + Adenosine diphosphate + Phosphate + Hydrogen ion + ADP

Metabolites
ethanesulfonate; isethionate; 3-(N-morpholino)propanesulfonate; 3-Sulfopyruvic acid; 5-L-Glutamyl-taurine; Adenosine triphosphate; ADP; Butanesulfonate; Cysteic acid; Cysteine-S-sulfate; Ethanesulfonate; Hydrogen ion; Isethionic acid; Methanesulfonate; Phosphate; Phosphoadenosine phosphosulfate; Sulfate; Sulfite; Sulfoacetate; Water

Gene Ontology
Component: cell part; membrane
Function: transporter activity
Process: establishment of localization; transport

References
PMID 9278503, PMID 15919996, PMID 11867724, PMID 16738553, PMID 8905232, PMID 10506196